Organism: Mycolicibacterium vanbaalenii (strain DSM 7251 / JCM 13017 / BCRC 16820 / KCTC 9966 / NRRL B-24157 / PYR-1) (Mycobacterium vanbaalenii)

Sub-pathway: AMP from IMP
Step 1 of 2: Adenylosuccinate synthetase, gene purA (Mvan_0677), UniProt A1T2W5, EC 6.3.4.4
  IMP + L-aspartate + GTP = N(6)-(1,2-dicarboxyethyl)-AMP + GDP + phosphate + 2 H(+) [RHEA:15753]
  Cofactors: Mg(2+)
  Location: Cytoplasm
  Evidence for the pathway: by sequence model

Pathway: AMP biosynthesis via de novo pathway (purine metabolism) in Mycolicibacterium vanbaalenii (strain DSM 7251 / JCM 13017 / BCRC 16820 / KCTC 9966 / NRRL B-24157 / PYR-1) (Mycobacterium vanbaalenii).
